The TMEM117 (TMEM117) Family (TC 9.B.366)
=========================================

Transporter Classification Database family. Class 9: Incompletely Characterized Transport Systems; subclass 9.B: Putative transport proteins.

The TMEM117 (TMEM117) Family Mitochondrial membrane potential (ΔΨm) maintenance is critical as its loss causes apoptotic signalling and cell death. Accumulating DNA mutations and unfolded proteins in stressed cells activate signalling pathways for cell death induction. Cancer cells often fail to die even in the presence of some death signalling proteins. Tamaki et al. 2017 reported a short hairpin RNA (shRNA) with an artificial sequence, denoted Psi1 shRNA, which leads to ΔΨm loss in HCT116 cells. The Psi1 shRNA target gene encodes transmembrane protein 117 (TMEM117). TMEM117 knockdown led to ΔΨm loss, increased reactive oxygen species levels, up-regulation of an endoplasmic reticulum (ER) stress sensor C/EBP homologous protein and active caspase-3 expression, followed by cell growth impairment, altering homeostasis towards cell death. TMEM117 levels were down-regulated in response to the ER stressor thapsigargin and decreased when cells showed ΔΨm loss. These results suggested that TMEM117 RNAi allowed apoptotic cell death. Therefore, TMEM117 probably mediates the signalling of ΔΨm loss in ER stress-mediated mitochondria-mediated cell death (Tamaki et al. 2017). It plays a role in sheep development (Tao et al. 2020).